PAU10 (SGD:S000002950)
GO-CAM causal activity model. Organism: Saccharomyces cerevisiae S288C.

Annotated activities:
- PAU10 has no recorded molecular function [GO_REF:0000015]
- PAU10 has no recorded biological process [GO_REF:0000015]
Other statements:
- PAU10 (located in fungal-type vacuole) [PMID 26928762]